SynGO synapse annotation of Homer1
GO-CAM causal activity model. Organism: Mus musculus.
Rationale: Homer1a is a short Homer1 isoform, upregulated in response to neuronal activity. Acts as an endogenous dominant-negative isoform, that disrupts binding of the constitutively expressed longer Homer isoforms to mGluR1/5 and thereby regulates mGluR activity. This PMID demonstrates that Homer1a competes with the interaction between long Homer isoforms and mGluR1a and thereby activates mGluR1a in the absence of agonist. 9/3/2017 Pim - Fig.1: KD of Homer3 (H3) activates mGluR1a signaling (using blockers and activatorrs or mGluRs to determine mGluR-involvement , and measured with BK channel as a funcional readout). This can be interpreted that Homer3 is a negative regulator of mGluRs --> term: [negative regulation of ...] [G-protein coupled glutamate receptor signaling pathway(GO:0007216)] term not existing. - Fig.4: As Fig.4, but now up-regulation of endogenous H1a (via NMDA and kainate stimulation) and overexpression of endogenous H1a is shown to activate mGluR-signaling --> term: [postive regulation of ...] [G-protein coupled glutamate receptor signaling pathway(GO:0007216)] term not existing. The relevance of these phenomena for synapses is suggested by PMID:10464340 by the same authors that show that "mGluR1α immunolabeling is concentrated in the endoplasmic reticulum in Purkinje cell bodies and in perisynaptic areas of parallel fiber synapses " --> Fig.7.. Experimental description: from M&M: "Cerebellar cultures were prepared from one-week-old mice." 9/3/2017 Pim: - This annotation is am IMP using overexpression of Homer1a protein as a key piece of evidence. The species of this Homer1a construct is not listed in this publication nor in a previous publication by the authors using the same (?) construct.
Gene products: Homer1

Annotated activities:
1. activity of Homer1 [cell-based assay, direct assay, over expression analysis, patch-clamp recording: PMID 11418862]
   part of: obsolete regulation of postsynaptic neurotransmitter receptor activity (occurs in glutamatergic synapse (part of cerebellum)) [PMID 11418862]